# (R,R)-Tartaric acid + NAD+ <=> 2-Hydroxy-3-oxosuccinate + NADH + H+
KEGG reaction R06180

Equation
(R,R)-Tartaric acid + NAD+ <=> 2-Hydroxy-3-oxosuccinate + NADH + H+

Compounds
NAD+ (C00003, C21H28N7O14P2)
NADH (C00004, C21H29N7O14P2)
H+ (C00080, H)
(R,R)-Tartaric acid (C00898, C4H6O6)
2-Hydroxy-3-oxosuccinate (C03459, C4H4O6)

Substrate-product pairs
NAD+ / NADH (RC00001)
(R,R)-Tartaric acid / 2-Hydroxy-3-oxosuccinate (RC00084)

Pathways
Glyoxylate and dicarboxylate metabolism (map00630)
Metabolic pathways (map01100)

Enzymes
tartrate dehydrogenase (EC 1.1.1.93)

Orthologs
tartrate dehydrogenase/decarboxylase / D-malate dehydrogenase (ttuC, dmlA, K07246): E. coli dmlA

Cross-references
RHEA: 15212
